Curated model of A. baumannii AB5075 (BioModels MODEL2406250009): Starch and sucrose metabolism
Organism: Acinetobacter baumannii AB5075
6 reactions and 4 genes.
The model assigns no subsystems; reactions are grouped by the KEGG pathway of their KEGG reaction, so a group may be only a fragment of its pathway.

reaction | equation | compartment | EC | gene rule | PMID
Beta-fructofuranosidase | H2O + Sucrose 6-phosphate → D-Fructose + D-Glucose 6-phosphate | cytosol | 3.2.1.26 | - | -
UTP-glucose-1-phosphate uridylyltransferase (irreversible) | D-Glucose 1-phosphate + H+ + UTP → Diphosphate + UDPglucose | cytosol | 2.7.7.9, 2.7.7.64 | ABUW_3819 | -
UDPglucose 6-dehydrogenase | H2O + 2 Nicotinamide adenine dinucleotide + UDPglucose → 3 H+ + 2 Nicotinamide adenine dinucleotide - reduced + UDP-D-glucuronate | cytosol | 1.1.1.22 | ABUW_3818 | -
Maltose 6  phosphate glucosidase | H2O + Maltose 6'-phosphate → D-Glucose 6-phosphate + D-Glucose | cytosol | 3.2.1.122 | - | -
Trehalose-phosphatase | H2O + Alpha,alpha'-Trehalose 6-phosphate → Phosphate + Trehalose | cytosol | 3.1.3.12 | ABUW_3122 or ABUW_3123 | -
Maltose trehalose isomerase | Trehalose ⇌ Maltose | cytosol | 5.4.99.16 | - | -